Compound: tRNA with a 3' CCA end
KEGG compound C19085

## Properties
  Formula: C33H45N11O24P3R(C5H8O6PR)n

## Reactions
  tRNA precursor + 2 CTP + ATP <=> tRNA with a 3' CCA end + 3 Diphosphate (R09382, EC 2.7.7.72)
  tRNA with a 3' CC end + ATP <=> tRNA with a 3' CCA end + Diphosphate (R09386, EC 2.7.7.72)

## Cross-references
  PubChem: 124489757
  ChEBI: 82208
